A KEGG ortholog group

Pathways
  Two-component system (map02020)

Functional classification
  KEGG Orthology (KO) > Brite Hierarchies > Protein families: signaling and cellular processes > Two-component system
  Two-component system > NtrC family > DctB-DctD (C4-dicarboxylate transport)

This ortholog is two-component system, NtrC family, C4-dicarboxylate transport response regulator DctD.
KEGG ortholog K10126
Symbol: dctD

Genes in model organisms
  Pseudomonas aeruginosa PAO1: PA5166, mifR

Cross-references
  COG: COG2204
  GO: 0000156

References
  Janausch IG et al. C4-dicarboxylate carriers and sensors in bacteria. Biochim Biophys Acta 1553:39-56 (2002) doi:10.1016/S0005-2728(01)00233-X
  Zhou YF et al. C4-dicarboxylates sensing mechanism revealed by the crystal structures of DctB sensor domain. J Mol Biol 383:49-61 (2008) doi:10.1016/j.jmb.2008.08.010
  Park S et al. Two-component signaling in the AAA + ATPase DctD: binding Mg2+ and BeF3- selects between alternate dimeric states of the receiver domain. FASEB J 16:1964-6 (2002) doi:10.1096/fj.02-0395fje
